Organism: Escherichia coli K-12 MG1655
Source: ECMDB

## Proteins
2,3,4,5-tetrahydropyridine-2,6-dicarboxylate N-succinyltransferase (dapD, b0166, P0A9D8); Acetylornithine/succinyldiaminopimelate aminotransferase (argD, b3359, P18335); Aerobic C4-dicarboxylate transport protein (dctA, b3528, P0A830); Anaerobic C4-dicarboxylate transporter dcuA (dcuA, b4138, P0ABN5); Anaerobic C4-dicarboxylate transporter dcuB (dcuB, Z5725, P0ABP1); Anaerobic C4-dicarboxylate transporter dcuC (dcuC, Z0766, P0ABP4); Aromatic-amino-acid aminotransferase (tyrB, b4054, P04693); Aspartate-semialdehyde dehydrogenase (asd, b3433, P0A9Q9); Bifunctional aspartokinase/homoserine dehydrogenase 1 (thrA, b0002, P00561); Bifunctional aspartokinase/homoserine dehydrogenase 2 (metL, b3940, P00562); Diaminopimelate decarboxylase (lysA, b2838, P00861); Diaminopimelate epimerase (dapF, b3809, P0A6K1); Dihydrodipicolinate reductase (dapB, b0031, P04036); Dihydrodipicolinate synthase (dapA, b2478, P0A6L2); Glutamate/aspartate periplasmic-binding protein (gltI, b0655, P37902); Glutamate/aspartate transport ATP-binding protein gltL (gltL, b0652, P0AAG3); Glutamate/aspartate transport system permease protein gltJ (gltJ, b0654, P0AER3); Glutamate/aspartate transport system permease protein gltK (gltK, b0653, P0AER5); Lysine-sensitive aspartokinase 3 (lysC, b4024, P08660); Proton glutamate symport protein (gltP, b4077, P21345); Putative sulfate transporter ychM (ychM, b1206, P0AFR2); Succinyl-diaminopimelate desuccinylase (dapE, b2472, P0AED7); UDP-N-acetylmuramoyl-L-alanyl-D-glutamate--2,6-diaminopimelate ligase (murE, b0085, P22188); UDP-N-acetylmuramoyl-tripeptide--D-alanyl-D-alanine ligase (murF, b0086, P11880); Uncharacterized protein yagE (yagE, b0268, P75682); Uncharacterized protein yjhH (yjhH, b4298, P39359)

## Metabolites
(2S,4S)-4-Hydroxy-2,3,4,5-tetrahydrodipicolinate; (S)-2,3,4,5-tetrahydrodipicolinate; 2,3-Dihydrodipicolinic acid; ADP; Acetyl-CoA; Adenosine triphosphate; Aminoadipic acid; Aromatic amino acid; Aromatic oxo acid; Carbon dioxide; Coenzyme A; D-Alanyl-D-alanine; Diaminopimelic acid; Hydrogen ion; L-Aspartate-semialdehyde; L-Aspartic acid; L-Aspartyl-4-phosphate; L-Glutamate; L-Homoserine; L-Lysine; Meso-2,6-Diaminoheptanedioate; N-Acetyl-L-glutamate 5-semialdehyde; N-Acetylornithine; N-Succinyl-2-amino-6-ketopimelate; N-Succinyl-L,L-2,6-diaminopimelate; NAD; NADH; NADP; NADPH; Oxoadipic acid; Oxoglutaric acid; Phosphate; Pyruvic acid; Succinic acid; Succinyl-CoA; Tetrahydrodipicolinate; UDP-N-Acetylmuramoyl-L-alanyl-D-gamma-glutamyl-meso-2,6-diaminopimelate; UDP-N-Acetylmuramoyl-L-alanyl-D-glutamate; UDP-N-Acetylmuramoyl-L-alanyl-D-glutamyl-6-carboxy-L-lysyl-D-alanyl-D-alanine; UDP-N-Acetylmuramoyl-L-alanyl-D-glutamyl-L-lysyl-D-alanyl-D-alanine; UDP-N-Acetylmuramoyl-L-alanyl-D-glutamyl-meso-2,6-diaminoheptanedioate; UDP-N-Acetylmuramoyl-L-alanyl-gamma-D-glutamyl-L-lysine; Water; alpha-Ketoglutarate

## Reactions of these enzymes among the pathway's metabolites
1. L-Aspartic acid + Adenosine triphosphate + Water => Adenosine diphosphate + Phosphate + Hydrogen ion + L-Aspartic acid + ADP; enzyme: Glutamate/aspartate periplasmic-binding protein (gltI), Glutamate/aspartate transport ATP-binding protein gltL (gltL), Glutamate/aspartate transport system permease protein gltJ (gltJ), Glutamate/aspartate transport system permease protein gltK (gltK)
2. L-Aspartic acid + Adenosine triphosphate => Adenosine diphosphate + L-Aspartyl-4-phosphate + ADP; enzyme: Lysine-sensitive aspartokinase 3 (lysC)
3. L-Aspartyl-4-phosphate + NADPH + Hydrogen Ion => Phosphate + NADP + L-Aspartate-semialdehyde; enzyme: Aspartate-semialdehyde dehydrogenase (asd)
4. L-Aspartate-semialdehyde + Hydrogen ion + NADPH => NADP + L-Homoserine; enzyme: Bifunctional aspartokinase/homoserine dehydrogenase 1 (thrA), Bifunctional aspartokinase/homoserine dehydrogenase 2 (metL)
5. L-Aspartate-semialdehyde + Pyruvic acid => Hydrogen ion + Water + (2S,4S)-4-hydroxy-2,3,4,5-tetrahydrodipicolinate + (2S,4S)-4-Hydroxy-2,3,4,5-tetrahydrodipicolinate; enzyme: Dihydrodipicolinate synthase (dapA)
6. (2S,4S)-4-hydroxy-2,3,4,5-tetrahydrodipicolinate + Hydrogen ion + NADPH + (2S,4S)-4-Hydroxy-2,3,4,5-tetrahydrodipicolinate => Water + NADP + (S)-2,3,4,5-tetrahydrodipicolinate; enzyme: Dihydrodipicolinate reductase (dapB)
7. (S)-2,3,4,5-tetrahydrodipicolinate + Succinyl-CoA + Water => Coenzyme A + N-Succinyl-2-amino-6-ketopimelate; enzyme: 2,3,4,5-tetrahydropyridine-2,6-dicarboxylate N-succinyltransferase (dapD)
8. L-Aspartic acid + Adenosine triphosphate => Adenosine diphosphate + L-Aspartyl-4-phosphate; enzyme: Lysine-sensitive aspartokinase 3 (lysC)

Pathway: Lysine biosynthesis (PW000771, ec00300)